Wyerone acid
KEGG compound C08466

Properties:
- Formula: C14H12O4
- Exact mass: 244.0736
- Mol weight: 244.24

Cross-references:
- CAS: 54954-14-2
- PubChem: 10659
- ChEBI: 10046
- KNApSAcK: C00001300
- J-GLOBAL: J2.766.038J
